Organism: Mus musculus (Mouse)

Member: 3-oxoacyl-[acyl-carrier-protein] reductase, gene Cbr4, UniProt Q91VT4, EC 1.1.1.100, 1.6.5.10
  a 3-oxoacyl-[ACP] + NADPH + H(+) => a (3R)-hydroxyacyl-[ACP] + NADP(+) [RHEA:17397]
  a quinone + NADPH + H(+) => a quinol + NADP(+) [RHEA:46164]
  Location: Mitochondrion matrix
  Evidence for the pathway: by similarity
Member: Very long chain fatty acid elongase 1, gene Elovl1, UniProt Q9JLJ5, EC 2.3.1.199
  a very-long-chain acyl-CoA + malonyl-CoA + H(+) => a very-long-chain 3-oxoacyl-CoA + CO2 + CoA [RHEA:32727] PMID:20937905, PMID:23689133
  eicosanoyl-CoA + malonyl-CoA + H(+) => 3-oxodocosanoyl-CoA + CO2 + CoA [RHEA:35327] PMID:20937905, PMID:23689133
  docosanoyl-CoA + malonyl-CoA + H(+) => 3-oxotetracosanoyl-CoA + CO2 + CoA [RHEA:36507] PMID:20937905, PMID:23689133
  tetracosanoyl-CoA + malonyl-CoA + H(+) => 3-oxohexacosanoyl-CoA + CO2 + CoA [RHEA:36515] PMID:23689133
  (11Z)-eicosenoyl-CoA + malonyl-CoA + H(+) = 3-oxo-(13Z)-docosenoyl-CoA + CO2 + CoA [RHEA:36527]
  (13Z)-docosenoyl-CoA + malonyl-CoA + H(+) = 3-oxo-(15Z)-tetracosenoyl-CoA + CO2 + CoA [RHEA:36531]
  Location: Endoplasmic reticulum membrane; Multi-pass membrane protein
  Evidence for the pathway: experimental (PMID:20937905)
Member: Very long chain fatty acid elongase 4, gene Elovl4, UniProt Q9EQC4, EC 2.3.1.199
  a very-long-chain acyl-CoA + malonyl-CoA + H(+) => a very-long-chain 3-oxoacyl-CoA + CO2 + CoA [RHEA:32727] PMID:18728184, PMID:22158834, PMID:22199362, PMID:23479632, PMID:23509295, PMID:24569140
  hexacosanoyl-CoA + malonyl-CoA + H(+) => 3-oxooctacosanyol-CoA + CO2 + CoA [RHEA:36519] PMID:18728184, PMID:24569140
  octacosanoyl-CoA + malonyl-CoA + H(+) => 3-oxo-triacontanoyl-CoA + CO2 + CoA [RHEA:36807] PMID:24569140
  triacontanoyl-CoA + malonyl-CoA + H(+) => 3-oxo-dotriacontanoyl-CoA + CO2 + CoA [RHEA:43852] PMID:24569140
  (19Z,22Z,25Z,28Z,31Z)-tetratriacontapentaenoyl-CoA + malonyl-CoA + H(+) => 3-oxo-(21Z,24Z,27Z,30Z,33Z)-hexatriacontapentaenoyl-CoA + CO2 + CoA [RHEA:36871] PMID:23509295
  (4Z,7Z,10Z,13Z,16Z,19Z)-docosahexaenoyl-CoA + malonyl-CoA + H(+) => 3-oxo-(6Z,9Z,12Z,15Z,18Z,21Z)-tetracosahexaenoyl-CoA + CO2 + CoA [RHEA:36943] PMID:22158834
  (7Z,10Z,13Z,16Z)-docosatetraenoyl-CoA + malonyl-CoA + H(+) => (9Z,12Z,15Z,18Z)-3-oxotetracosatetraenoyl-CoA + CO2 + CoA [RHEA:36479] PMID:22158834
  (11Z,14Z,17Z,20Z,23Z)-hexacosapentaenoyl-CoA + malonyl-CoA + H(+) => 3-oxo-(13Z,16Z,19Z,22Z,25Z)-octacosapentaenoyl-CoA + CO2 + CoA [RHEA:36819] PMID:18728184
  (13Z,16Z,19Z,22Z,25Z)-octacosapentaenoyl-CoA + malonyl-CoA + H(+) => 3-oxo-(15Z,18Z,21Z,24Z,27Z)-triacontapentaenoyl-CoA + CO2 + CoA [RHEA:36843] PMID:18728184
  (15Z,18Z,21Z,24Z,27Z)-triacontapentaenoyl-CoA + malonyl-CoA + H(+) => 3-oxo-(17Z,20Z,23Z,26Z,29Z)-dotriacontapentaenoyl-CoA + CO2 + CoA [RHEA:36851] PMID:18728184
  (17Z,20Z,23Z,26Z,29Z)-dotriacontapentaenoyl-CoA + malonyl-CoA + H(+) => 3-oxo-(19Z,22Z,25Z,28Z,31Z)-tetratriacontapentaenoyl-CoA + CO2 + CoA [RHEA:36859] PMID:18728184
  (21Z,24Z,27Z,30Z,33Z)-hexatriacontapentaenoyl-CoA + malonyl-CoA + H(+) => 3-oxo-(23Z,26Z,29Z,32Z,35Z)-octatriacontapentaenoyl-CoA + CO2 + CoA [RHEA:36875] PMID:18728184
  (11Z,14Z,17Z,20Z)-hexacosatetraenoyl-CoA + malonyl-CoA + H(+) => (13Z,16Z,19Z,22Z)-3-oxooctacosatetraenoyl-CoA + CO2 + CoA [RHEA:36907] PMID:22158834
  (13Z,16Z,19Z,22Z)-octacosatetraenoyl-CoA + malonyl-CoA + H(+) => 3-oxo-(15Z,18Z,21Z,24Z)-triacontatetraenoyl-CoA + CO2 + CoA [RHEA:36911] PMID:22158834
  (15Z,18Z,21Z,24Z)-triacontatetraenoyl-CoA + malonyl-CoA + H(+) => 3-oxo-(17Z,20Z,23Z,26Z)-dotriacontatetraenoyl-CoA + CO2 + CoA [RHEA:36915] PMID:22158834
  (17Z,20Z,23Z,26Z)-dotriacontatetraenoyl-CoA + malonyl-CoA + H(+) => 3-oxo-(19Z,22Z,25Z,28Z)-tetratriacontatetraenoyl-CoA + CO2 + CoA [RHEA:36919] PMID:22158834
  (19Z,22Z,25Z,28Z)-tetratriacontatetraenoyl-CoA + malonyl-CoA + H(+) => 3-oxo-(21Z,24Z,27Z,30Z)-hexatriacontatetraenoyl-CoA + CO2 + CoA [RHEA:36923] PMID:22158834
  (21Z,24Z,27Z,30Z)-hexatriacontatetraenoyl-CoA + malonyl-CoA + H(+) => 3-oxo-(23Z,26Z,29Z,32Z)-octatriacontatetraenoyl-CoA + CO2 + CoA [RHEA:36927] PMID:22158834
  (6Z,9Z,12Z,15Z,18Z,21Z)-tetracosahexaenoyl-CoA + malonyl-CoA + H(+) => 3-oxo-(8Z,11Z,14Z,17Z,20Z,23Z)-hexacosahexaenoyl-CoA + CO2 + CoA [RHEA:36947] PMID:22158834
  (8Z,11Z,14Z,17Z,20Z,23Z)-hexacosahexaenoyl-CoA + malonyl-CoA + H(+) => 3-oxo-(10Z,13Z,16Z,19Z,22Z,25Z)-octacosahexaenoyl-CoA + CO2 + CoA [RHEA:36963] PMID:22199362
  (10Z,13Z,16Z,19Z,22Z,25Z)-octacosahexaenoyl-CoA + malonyl-CoA + H(+) => 3-oxo-(12Z,15Z,18Z,21Z,24Z,27Z)-triacontahexaenoyl-CoA + CO2 + CoA [RHEA:36967] PMID:22199362
  (12Z,15Z,18Z,21Z,24Z,27Z)-triacontahexaenoyl-CoA + malonyl-CoA + H(+) => 3-oxo-(14Z,17Z,20Z,23Z,26Z,29Z)-dotriacontahexaenoyl-CoA + CO2 + CoA [RHEA:36979] PMID:22158834
  (14Z,17Z,20Z,23Z,26Z,29Z)-dotriacontahexaenoyl-CoA + malonyl-CoA + H(+) => 3-oxo-(16Z,19Z,22Z,25Z,28Z,31Z)-tetratriacontahexaenoyl-CoA + CO2 + CoA [RHEA:36983] PMID:22158834
  (16Z,19Z,22Z,25Z,28Z,31Z)-tetratriacontahexaenoyl-CoA + malonyl-CoA + H(+) => 3-oxo-(18Z,21Z,24Z,27Z,30Z,33Z)-hexatriacontahexaenoyl-CoA + CO2 + CoA [RHEA:36995] PMID:22158834
  (9Z,12Z,15Z,18Z,21Z)-tetracosapentaenoyl-CoA + malonyl-CoA + H(+) => 3-oxo-(11Z,14Z,17Z,20Z,23Z)-hexacosapentaenoyl-CoA + CO2 + CoA [RHEA:37243] PMID:22199362
  Location: Endoplasmic reticulum membrane; Multi-pass membrane protein
  Function: Catalyzes the first and rate-limiting reaction of the four reactions that constitute the long-chain fatty acids elongation cycle. This endoplasmic reticulum-bound enzymatic process allows the addition of 2 carbons to the chain of long- and very long-chain fatty acids (VLCFAs) per cycle. Condensing enzyme that catalyzes the synthesis of very long chain saturated (VLC-SFA) and polyunsaturated (PUFA) fatty acids that are involved in multiple biological processes as precursors of membrane lipids and lipid mediators. May play a critical role in early brain and skin development.
  Evidence for the pathway: experimental (PMID:18728184, PMID:22158834, PMID:22199362, PMID:23479632, PMID:23509295, PMID:24569140)
Member: Very long chain fatty acid elongase 6, gene Elovl6, UniProt Q920L5, EC 2.3.1.199
  a very-long-chain acyl-CoA + malonyl-CoA + H(+) => a very-long-chain 3-oxoacyl-CoA + CO2 + CoA [RHEA:32727] PMID:11567032, PMID:17906635
  hexadecanoyl-CoA + malonyl-CoA + H(+) => 3-oxooctadecanoyl-CoA + CO2 + CoA [RHEA:35315] PMID:11567032, PMID:17906635
  (9Z)-hexadecenoyl-CoA + malonyl-CoA + H(+) => 3-oxo-(11Z)-octadecenoyl-CoA + CO2 + CoA [RHEA:39675] PMID:17906635
  dodecanoyl-CoA + malonyl-CoA + H(+) => 3-oxotetradecanoyl-CoA + CO2 + CoA [RHEA:60140] PMID:11567032
  tetradecanoyl-CoA + malonyl-CoA + H(+) => 3-oxohexadecanoyl-CoA + CO2 + CoA [RHEA:39167]
  (9Z)-octadecenoyl-CoA + malonyl-CoA + H(+) => 3-oxo-(11Z)-eicosenoyl-CoA + CO2 + CoA [RHEA:36511]
  (9Z,12Z)-octadecadienoyl-CoA + malonyl-CoA + H(+) => (11Z,14Z)-3-oxoicosa-11,14-dienoyl-CoA + CO2 + CoA [RHEA:36503]
  (9Z,12Z,15Z)-octadecatrienoyl-CoA + malonyl-CoA + H(+) => (11Z,14Z,17Z)-3-oxoeicosatrienoyl-CoA + CO2 + CoA [RHEA:36523]
  Regulation: The reaction is stimulated by the presence of HSD17B12, the enzyme catalyzing the second step of the elongation cycle.
  Location: Endoplasmic reticulum membrane; Multi-pass membrane protein
  Evidence for the pathway: experimental (PMID:17906635)
Member: Very long chain fatty acid elongase 7, gene Elovl7, UniProt Q9D2Y9, EC 2.3.1.199
  a very-long-chain acyl-CoA + malonyl-CoA + H(+) => a very-long-chain 3-oxoacyl-CoA + CO2 + CoA [RHEA:32727]
  eicosanoyl-CoA + malonyl-CoA + H(+) => 3-oxodocosanoyl-CoA + CO2 + CoA [RHEA:35327]
  (5Z,8Z,11Z,14Z)-eicosatetraenoyl-CoA + malonyl-CoA + H(+) => (7Z,10Z,13Z,16Z)-3-oxodocosatetraenoyl-CoA + CO2 + CoA [RHEA:36475]
  (6Z,9Z,12Z)-octadecatrienoyl-CoA + malonyl-CoA + H(+) => 3-oxo-(8Z,11Z,14Z)-eicosatrienoyl-CoA + CO2 + CoA [RHEA:35379]
  (9Z,12Z)-octadecadienoyl-CoA + malonyl-CoA + H(+) => (11Z,14Z)-3-oxoicosa-11,14-dienoyl-CoA + CO2 + CoA [RHEA:36503]
  (9Z)-octadecenoyl-CoA + malonyl-CoA + H(+) => 3-oxo-(11Z)-eicosenoyl-CoA + CO2 + CoA [RHEA:36511]
  octadecanoyl-CoA + malonyl-CoA + H(+) => 3-oxoeicosanoyl-CoA + CO2 + CoA [RHEA:35319]
  hexadecanoyl-CoA + malonyl-CoA + H(+) => 3-oxooctadecanoyl-CoA + CO2 + CoA [RHEA:35315]
  (9Z,12Z,15Z)-octadecatrienoyl-CoA + malonyl-CoA + H(+) => (11Z,14Z,17Z)-3-oxoeicosatrienoyl-CoA + CO2 + CoA [RHEA:36523]
  Location: Endoplasmic reticulum membrane; Multi-pass membrane protein
  Evidence for the pathway: by sequence model
Member: Fatty acid synthase, gene Fasn, UniProt P19096, EC 2.3.1.85, 2.3.1.38, 2.3.1.39, 2.3.1.41, 1.1.1.100, 4.2.1.59, 1.3.1.39, 3.1.2.14
  acetyl-CoA + n malonyl-CoA + 2n NADPH + 2n H(+) = a long-chain fatty acid + (n+1) CoA + n CO2 + 2n NADP(+). PMID:29328619
  holo-[ACP] + acetyl-CoA => acetyl-[ACP] + CoA [RHEA:41788] PMID:29328619
  holo-[ACP] + malonyl-CoA => malonyl-[ACP] + CoA [RHEA:41792] PMID:29328619
  a fatty acyl-[ACP] + malonyl-[ACP] + H(+) => a 3-oxoacyl-[ACP] + holo-[ACP] + CO2 [RHEA:22836] PMID:31811668
  a 3-oxoacyl-[ACP] + NADPH + H(+) => a (3R)-hydroxyacyl-[ACP] + NADP(+) [RHEA:17397]
  a (3R)-hydroxyacyl-[ACP] => a (2E)-enoyl-[ACP] + H2O [RHEA:13097]
  a (2E)-enoyl-[ACP] + NADPH + H(+) => a 2,3-saturated acyl-[ACP] + NADP(+) [RHEA:22564]
  hexadecanoyl-[ACP] + H2O => hexadecanoate + holo-[ACP] + H(+) [RHEA:41932]
  acetyl-[ACP] + malonyl-[ACP] + H(+) => 3-oxobutanoyl-[ACP] + holo-[ACP] + CO2 [RHEA:41800] PMID:31811668
  3-oxobutanoyl-[ACP] + NADPH + H(+) => (3R)-hydroxybutanoyl-[ACP] + NADP(+) [RHEA:41804]
  (3R)-hydroxybutanoyl-[ACP] => (2E)-butenoyl-[ACP] + H2O [RHEA:41808]
  (2E)-butenoyl-[ACP] + NADPH + H(+) => butanoyl-[ACP] + NADP(+) [RHEA:41812]
  butanoyl-[ACP] + malonyl-[ACP] + H(+) => 3-oxohexanoyl-[ACP] + holo-[ACP] + CO2 [RHEA:41820] PMID:31811668
  3-oxohexanoyl-[ACP] + NADPH + H(+) => (3R)-hydroxyhexanoyl-[ACP] + NADP(+) [RHEA:41824]
  (3R)-hydroxyhexanoyl-[ACP] => (2E)-hexenoyl-[ACP] + H2O [RHEA:41828]
  (2E)-hexenoyl-[ACP] + NADPH + H(+) => hexanoyl-[ACP] + NADP(+) [RHEA:41832]
  hexanoyl-[ACP] + malonyl-[ACP] + H(+) => 3-oxooctanoyl-[ACP] + holo-[ACP] + CO2 [RHEA:41836] PMID:31811668
  3-oxooctanoyl-[ACP] + NADPH + H(+) => (3R)-hydroxyoctanoyl-[ACP] + NADP(+) [RHEA:41840]
  (3R)-hydroxyoctanoyl-[ACP] => (2E)-octenoyl-[ACP] + H2O [RHEA:41844]
  (2E)-octenoyl-[ACP] + NADPH + H(+) => octanoyl-[ACP] + NADP(+) [RHEA:41848]
  octanoyl-[ACP] + malonyl-[ACP] + H(+) => 3-oxodecanoyl-[ACP] + holo-[ACP] + CO2 [RHEA:41852] PMID:31811668
  3-oxodecanoyl-[ACP] + NADPH + H(+) => (3R)-hydroxydecanoyl-[ACP] + NADP(+) [RHEA:41856]
  (3R)-hydroxydecanoyl-[ACP] => (2E)-decenoyl-[ACP] + H2O [RHEA:41860]
  (2E)-decenoyl-[ACP] + NADPH + H(+) => decanoyl-[ACP] + NADP(+) [RHEA:41864]
  decanoyl-[ACP] + malonyl-[ACP] + H(+) => 3-oxododecanoyl-[ACP] + holo-[ACP] + CO2 [RHEA:41868] PMID:31811668
  3-oxododecanoyl-[ACP] + NADPH + H(+) => (3R)-hydroxydodecanoyl-[ACP] + NADP(+) [RHEA:41872]
  (3R)-hydroxydodecanoyl-[ACP] => (2E)-dodecenoyl-[ACP] + H2O [RHEA:41876]
  (2E)-dodecenoyl-[ACP] + NADPH + H(+) => dodecanoyl-[ACP] + NADP(+) [RHEA:41880]
  dodecanoyl-[ACP] + malonyl-[ACP] + H(+) => 3-oxotetradecanoyl-[ACP] + holo-[ACP] + CO2 [RHEA:41884] PMID:31811668
  3-oxotetradecanoyl-[ACP] + NADPH + H(+) => (3R)-hydroxytetradecanoyl-[ACP] + NADP(+) [RHEA:41888]
  (3R)-hydroxytetradecanoyl-[ACP] => (2E)-tetradecenoyl-[ACP] + H2O [RHEA:41892]
  (2E)-tetradecenoyl-[ACP] + NADPH + H(+) => tetradecanoyl-[ACP] + NADP(+) [RHEA:41896]
  tetradecanoyl-[ACP] + malonyl-[ACP] + H(+) => 3-oxohexadecanoyl-[ACP] + holo-[ACP] + CO2 [RHEA:41900] PMID:31811668
  3-oxohexadecanoyl-[ACP] + NADPH + H(+) => (3R)-hydroxyhexadecanoyl-[ACP] + NADP(+) [RHEA:41904]
  (3R)-hydroxyhexadecanoyl-[ACP] => (2E)-hexadecenoyl-[ACP] + H2O [RHEA:41908]
  (2E)-hexadecenoyl-[ACP] + NADPH + H(+) => hexadecanoyl-[ACP] + NADP(+) [RHEA:41912]
  hexadecanoyl-[ACP] + malonyl-[ACP] + H(+) => 3-oxooctadecanoyl-[ACP] + holo-[ACP] + CO2 [RHEA:41916]
  3-oxooctadecanoyl-[ACP] + NADPH + H(+) => (3R)-hydroxyoctadecanoyl-[ACP] + NADP(+) [RHEA:41920]
  (3R)-hydroxyoctadecanoyl-[ACP] => (2E)-octadecenoyl-[ACP] + H2O [RHEA:41924]
  (2E)-octadecenoyl-[ACP] + NADPH + H(+) => octadecanoyl-[ACP] + NADP(+) [RHEA:41928]
  tetradecanoyl-[ACP] + H2O => tetradecanoate + holo-[ACP] + H(+) [RHEA:30123]
  Location: Cytoplasm. Melanosome
  Evidence for the pathway: experimental (PMID:29328619)
Member: Very-long-chain (3R)-3-hydroxyacyl-CoA dehydratase 1, gene Hacd1, UniProt Q9QY80, EC 4.2.1.134
  a very-long-chain (3R)-3-hydroxyacyl-CoA => a very-long-chain (2E)-enoyl-CoA + H2O [RHEA:45812]
  (3R)-hydroxyhexadecanoyl-CoA => (2E)-hexadecenoyl-CoA + H2O [RHEA:39159]
  (3R)-hydroxyoctadecanoyl-CoA => (2E)-octadecenoyl-CoA + H2O [RHEA:39155]
  (3R)-hydroxyeicosanoyl-CoA => (2E)-eicosenoyl-CoA + H2O [RHEA:39175]
  (3R)-hydroxydocosanoyl-CoA => (2E)-docosenoyl-CoA + H2O [RHEA:39187]
  (3R)-hydroxytetracosanoyl-CoA => (2E)-tetracosenoyl-CoA + H2O [RHEA:39199]
  (3R)-hydroxyhexacosanoyl-CoA => (2E)-hexacosenoyl-CoA + H2O [RHEA:39211]
  Location: Endoplasmic reticulum membrane; Multi-pass membrane protein
  Evidence for the pathway: by similarity
Member: Very-long-chain (3R)-3-hydroxyacyl-CoA dehydratase 2, gene Hacd2, UniProt Q9D3B1, EC 4.2.1.134
  a very-long-chain (3R)-3-hydroxyacyl-CoA => a very-long-chain (2E)-enoyl-CoA + H2O [RHEA:45812]
  (3R)-hydroxyhexadecanoyl-CoA => (2E)-hexadecenoyl-CoA + H2O [RHEA:39159]
  (3R)-hydroxyoctadecanoyl-CoA => (2E)-octadecenoyl-CoA + H2O [RHEA:39155]
  (3R)-hydroxyeicosanoyl-CoA => (2E)-eicosenoyl-CoA + H2O [RHEA:39175]
  (3R)-hydroxydocosanoyl-CoA => (2E)-docosenoyl-CoA + H2O [RHEA:39187]
  (3R)-hydroxytetracosanoyl-CoA => (2E)-tetracosenoyl-CoA + H2O [RHEA:39199]
  (3R)-hydroxyhexacosanoyl-CoA => (2E)-hexacosenoyl-CoA + H2O [RHEA:39211]
  Location: Endoplasmic reticulum membrane; Multi-pass membrane protein
  Function: Catalyzes the third of the very long-chain fatty acids (VLCFA) elongation four-step cycle (condensation, reduction, dehydration, and reduction). This endoplasmic reticulum-elongation process is characterized by the addition of two carbons to the lipid chain through each cycle. This enzyme catalyzes the dehydration of the 3-hydroxyacyl-CoA intermediate into trans-2,3-enoyl-CoA, within each cycle of elongation. Therefore, it participates in the production of various VLCFAs involved in multiple biological processes as precursors of membrane lipids and lipid mediators.
  Evidence for the pathway: by similarity
Member: Very-long-chain (3R)-3-hydroxyacyl-CoA dehydratase 3, gene Hacd3, UniProt Q8K2C9, EC 4.2.1.134
  a very-long-chain (3R)-3-hydroxyacyl-CoA => a very-long-chain (2E)-enoyl-CoA + H2O [RHEA:45812]
  (3R)-hydroxyhexadecanoyl-CoA => (2E)-hexadecenoyl-CoA + H2O [RHEA:39159]
  Location: Endoplasmic reticulum membrane; Multi-pass membrane protein
  Evidence for the pathway: by similarity
Member: Very-long-chain (3R)-3-hydroxyacyl-CoA dehydratase 4, gene Hacd4, UniProt A2AKM2, EC 4.2.1.134
  a very-long-chain (3R)-3-hydroxyacyl-CoA => a very-long-chain (2E)-enoyl-CoA + H2O [RHEA:45812]
  (3R)-hydroxyhexadecanoyl-CoA => (2E)-hexadecenoyl-CoA + H2O [RHEA:39159]
  Location: Endoplasmic reticulum membrane; Multi-pass membrane protein
  Function: Catalyzes the third of the four reactions of the long-chain fatty acids elongation cycle. This endoplasmic reticulum-bound enzymatic process, allows the addition of two carbons to the chain of long- and very long-chain fatty acids/VLCFAs per cycle. This enzyme catalyzes the dehydration of the 3-hydroxyacyl-CoA intermediate into trans-2,3-enoyl-CoA, within each cycle of fatty acid elongation. Thereby, it participates in the production of VLCFAs of different chain lengths that are involved in multiple biological processes as precursors of membrane lipids and lipid mediators.
  Evidence for the pathway: by similarity
Member: Very-long-chain 3-oxoacyl-CoA reductase, gene Hsd17b12, UniProt O70503, EC 1.1.1.330, 1.1.1.62
  a very-long-chain (3R)-3-hydroxyacyl-CoA + NADP(+) = a very-long-chain 3-oxoacyl-CoA + NADPH + H(+) [RHEA:48680]
  17beta-estradiol + NAD(+) = estrone + NADH + H(+) [RHEA:24612]
  17beta-estradiol + NADP(+) = estrone + NADPH + H(+) [RHEA:24616]
  3-oxooctadecanoyl-CoA + NADPH + H(+) = (3R)-hydroxyoctadecanoyl-CoA + NADP(+) [RHEA:39151] PMID:12482854
  (7Z,10Z,13Z,16Z)-3-oxodocosatetraenoyl-CoA + NADPH + H(+) = (3R)-hydroxy-(7Z,10Z,13Z,16Z)-docosatetraenoyl-CoA + NADP(+) [RHEA:39323]
  3-oxo-(7Z,10Z,13Z,16Z,19Z)-docosapentaenoyl-CoA + NADPH + H(+) = (3R)-hydroxy-(7Z,10Z,13Z,16Z,19Z)-docosapentaenoyl-CoA + NADP(+) [RHEA:39459]
  3-oxo-(8Z,11Z,14Z)-eicosatrienoyl-CoA + NADPH + H(+) = (3R)-hydroxy-(8Z,11Z,14Z)-eicosatrienoyl-CoA + NADP(+) [RHEA:39311]
  Location: Endoplasmic reticulum membrane; Multi-pass membrane protein
  Function: Catalyzes the second of the four reactions of the long-chain fatty acids elongation cycle. This endoplasmic reticulum-bound enzymatic process, allows the addition of two carbons to the chain of long- and very long-chain fatty acids/VLCFAs per cycle. This enzyme has a 3-ketoacyl-CoA reductase activity, reducing 3-ketoacyl-CoA to 3-hydroxyacyl-CoA, within each cycle of fatty acid elongation. Thereby, it may participate in the production of VLCFAs of different chain lengths that are involved in multiple biological processes as precursors of membrane lipids and lipid mediators. May also catalyze the transformation of estrone (E1) into estradiol (E2) and play a role in estrogen formation.
  Evidence for the pathway: by similarity
Member: (3R)-3-hydroxyacyl-CoA dehydrogenase, gene Hsd17b8, UniProt P50171, EC 1.1.1.n12, 1.1.1.62, 1.1.1.239
  a (3R)-3-hydroxyacyl-CoA + NAD(+) => a 3-oxoacyl-CoA + NADH + H(+) [RHEA:32711]
  17beta-estradiol + NAD(+) <=> estrone + NADH + H(+) [RHEA:24612] PMID:9712896
  testosterone + NAD(+) => androst-4-ene-3,17-dione + NADH + H(+) [RHEA:14929] PMID:9712896
  17beta-hydroxy-5alpha-androstan-3-one + NAD(+) => 5alpha-androstan-3,17-dione + NADH + H(+) [RHEA:41992] PMID:9712896
  Location: Mitochondrion matrix
  Function: Required for the solubility and assembly of the heterotetramer 3-ketoacyl-[acyl carrier protein] (ACP) reductase functional complex (KAR or KAR1) that forms part of the mitochondrial fatty acid synthase (mtFAS). Alpha-subunit of the KAR complex, acts as scaffold protein, required for the stability of carbonyl reductase type-4 (CBR4, beta-subunit of the KAR complex) and for its 3-ketoacyl-ACP reductase activity, thereby participating in mitochondrial fatty acid biosynthesis. Catalyzes the NAD-dependent conversion of (3R)-3-hydroxyacyl-CoA into 3-ketoacyl-CoA (3-oxoacyl-CoA) with no chain length preference, this enzymatic activity is not needed for the KAR function. Prefers (3R)-3-hydroxyacyl-CoA over (3S)-3-hydroxyacyl-CoA and displays enzymatic activity only in the presence of NAD(+)(H). Cooperates with enoyl-CoA hydratase 1 in mitochondria, together they constitute an alternative route to the auxiliary enzyme pathways for the breakdown of Z-PUFA (cis polyunsaturated fatty acid) enoyl-esters (By similarity). NAD-dependent 17-beta-hydroxysteroid dehydrogenase with highest activity towards estradiol. It efficiently catalyzes the oxidation of estradiol (E2), testosterone, and dihydrotestosterone. Primarily an oxidative enzyme, it can switch to a reductive mode determined in the appropriate physiologic milieu and catalyze the reduction of estrone (E1) to form biologically active estradiol (E2) (PubMed:9712896).
  Evidence for the pathway: by similarity
Member: Malonyl-CoA-acyl carrier protein transacylase, mitochondrial, gene Mcat, UniProt Q8R3F5, EC 2.3.1.39
  holo-[ACP] + malonyl-CoA => malonyl-[ACP] + CoA [RHEA:41792]
  Location: Mitochondrion
Member: 3-oxoacyl-[acyl-carrier-protein] synthase, mitochondrial, gene Oxsm, UniProt Q9D404, EC 2.3.1.41
  a fatty acyl-[ACP] + malonyl-[ACP] + H(+) => a 3-oxoacyl-[ACP] + holo-[ACP] + CO2 [RHEA:22836]
  butanoyl-[ACP] + malonyl-[ACP] + H(+) => 3-oxohexanoyl-[ACP] + holo-[ACP] + CO2 [RHEA:41820]
  hexanoyl-[ACP] + malonyl-[ACP] + H(+) => 3-oxooctanoyl-[ACP] + holo-[ACP] + CO2 [RHEA:41836]
  octanoyl-[ACP] + malonyl-[ACP] + H(+) => 3-oxodecanoyl-[ACP] + holo-[ACP] + CO2 [RHEA:41852]
  decanoyl-[ACP] + malonyl-[ACP] + H(+) => 3-oxododecanoyl-[ACP] + holo-[ACP] + CO2 [RHEA:41868]
  dodecanoyl-[ACP] + malonyl-[ACP] + H(+) => 3-oxotetradecanoyl-[ACP] + holo-[ACP] + CO2 [RHEA:41884]
  tetradecanoyl-[ACP] + malonyl-[ACP] + H(+) => 3-oxohexadecanoyl-[ACP] + holo-[ACP] + CO2 [RHEA:41900]
  Regulation: Inhibited by cerulenin.
  Location: Mitochondrion
  Function: May play a role in the biosynthesis of lipoic acid as well as longer chain fatty acids required for optimal mitochondrial function.
Member: Peroxisomal trans-2-enoyl-CoA reductase, gene Pecr, UniProt Q99MZ7, EC 1.3.1.38
  a (2E)-enoyl-CoA + NADPH + H(+) => a 2,3-saturated acyl-CoA + NADP(+) [RHEA:33763]
  (2E)-hexenoyl-CoA + NADPH + H(+) => hexanoyl-CoA + NADP(+) [RHEA:44956]
  (2E)-octenoyl-CoA + NADPH + H(+) => octanoyl-CoA + NADP(+) [RHEA:44952]
  (2E)-decenoyl-CoA + NADPH + H(+) => decanoyl-CoA + NADP(+) [RHEA:44960]
  (2E)-dodecenoyl-CoA + NADPH + H(+) => dodecanoyl-CoA + NADP(+) [RHEA:44964]
  (2E)-tetradecenoyl-CoA + NADPH + H(+) => tetradecanoyl-CoA + NADP(+) [RHEA:44968]
  Location: Peroxisome
  Evidence for the pathway: by similarity
Member: Very-long-chain enoyl-CoA reductase, gene Tecr, UniProt Q9CY27, EC 1.3.1.93
  a very-long-chain (2E)-enoyl-CoA + NADPH + H(+) => a very-long-chain 2,3-saturated fatty acyl-CoA + NADP(+) [RHEA:14473]
  (2E)-octadecenoyl-CoA + NADPH + H(+) => octadecanoyl-CoA + NADP(+) [RHEA:35351] PMID:12482854
  (2E,7Z,10Z,13Z,16Z)-docosapentaenoyl-CoA + NADPH + H(+) => (7Z,10Z,13Z,16Z)-docosatetraenoyl-CoA + NADP(+) [RHEA:39331]
  (2E,7Z,10Z,13Z,16Z,19Z)-docosahexaenoyl-CoA + NADPH + H(+) => (7Z,10Z,13Z,16Z,19Z)-docosapentaenoyl-CoA + NADP(+) [RHEA:39467]
  (2E,8Z,11Z,14Z)-eicosatetraenoyl-CoA + NADPH + H(+) => (8Z,11Z,14Z)-eicosatrienoyl-CoA + NADP(+) [RHEA:39319]
  (2E)-hexadecenoyl-CoA + NADPH + H(+) => hexadecanoyl-CoA + NADP(+) [RHEA:36143]
  Location: Endoplasmic reticulum membrane; Multi-pass membrane protein
  Function: Involved in both the production of very long-chain fatty acids for sphingolipid synthesis and the degradation of the sphingosine moiety in sphingolipids through the sphingosine 1-phosphate metabolic pathway (By similarity). Catalyzes the last of the four reactions of the long-chain fatty acids elongation cycle (By similarity). This endoplasmic reticulum-bound enzymatic process, allows the addition of 2 carbons to the chain of long- and very long-chain fatty acids/VLCFAs per cycle (By similarity). This enzyme reduces the trans-2,3-enoyl-CoA fatty acid intermediate to an acyl-CoA that can be further elongated by entering a new cycle of elongation (By similarity). Thereby, it participates in the production of VLCFAs of different chain lengths that are involved in multiple biological processes as precursors of membrane lipids and lipid mediators (By similarity). Catalyzes the saturation step of the sphingosine 1-phosphate metabolic pathway, the conversion of trans-2-hexadecenoyl-CoA to palmitoyl-CoA (By similarity).
  Evidence for the pathway: by similarity

Pathway: fatty acid biosynthesis (lipid metabolism) in Mus musculus (Mouse).
